Text mining of the figure suggests these Homo sapiens genes: TLR4, TLR7, RELA, TLR2, TLR8, MYD88, MT-CO2, IFNAR1, TYK2, BCL2L11, IFNAR2, SUZ12, EZH2, EED, TNF, THRIL, CSF1, CXCL10

Caption: LncRNAs regulate host innate immune response. From left to right: TLR4 and TLR7‐induced lncRNA GOT promotes host viral replication. TLRs‐upregulated LncRNA Cox2 binds to hnRNPs and thereby controlling immune genes and immune response. LncRNA Morrbid regulates PI3K/AKT pathway and BCL2L11 through the interaction with PRC2 complex. The‐type I IFN receptor, IFNAR1, synergically increases lncRNA ISR expression which promotes viral replication. TNFα induces lncRNA THRIL via NF‐κB. THRIL binds to hnRNPs and contributes to TNFα and other cytokines expression. lncRNAs, Long non‐coding RNAs; TLR, toll‐like receptors; GOT, glutamic‐oxaloacetic transaminase; hnRNP, heterogeneous nuclear ribonucleoprotein E1; PRC, polycomb repressive complex 2; ISR, interferon‐stimulated lncRNA, TNF, tumour necrosis factor
Paper: Diverse roles of long non‐coding RNAs in viral diseases. Lucy Ginn, et al. Rev Med Virol. 2020 Nov 27 ;31(4):e2198. PMC7753287, F2
Pathway figure: Diverse roles of long non‐coding RNAs in viral diseases
